MNXR97921: Endo-beta-N-acetylglucosaminidase, lysosomal

Reaction: N-acetyl-D-glucosamine + Keratan sulfate I, degradation product 3 = Keratan sulfate I, degradation product 2 + H2O
Not balanced or not checked.

The same reaction in each source database:
- BiGG ENGASE3ly (Endo-beta-N-acetylglucosaminidase, lysosomal): N-Acetyl-D-glucosamine + Keratan sulfate I, degradation product 3 = H2O H2O + Keratan sulfate I, degradation product 2
